A human disease entry

[Genes]
  MAST1 (microtubule associated serine/threonine kinase 1)

This disease is Mega-corpus-callosum syndrome with cerebellar hypoplasia and cortical malformations.
KEGG disease H02519
Category: Congenital malformation

Mega-corpus-callosum syndrome with cerebellar hypoplasia and cortical malformations (MCCCHCM) is a neurodevelopmental disorder caused by mutations in MAST1, that encodes a microtubule associated protein.

[Classification]
  Human diseases in ICD-11 classification > 20 Developmental anomalies > Multiple developmental anomalies or syndromes > LD20  Syndromes with central nervous system anomalies as a major feature

[Cross-references]
  ICD-11: LD20.Y
  OMIM: 618273

[References]
  Tripathy R et al. Mutations in MAST1 Cause Mega-Corpus-Callosum Syndrome with Cerebellar Hypoplasia and Cortical Malformations. Neuron 100:1354-1368.e5 (2018) doi:10.1016/j.neuron.2018.10.044
